A compound

Properties
- Formula: C10H14O2
- Exact mass: 166.0994
- Mol weight: 166.22

Reactions
- this compound + Reduced FMN + Oxygen <=> 5-Oxo-1,2-campholide + FMN + H2O (R04102, EC 1.14.14.108)
- (+)-exo-5-Hydroxycamphor + NAD+ <=> this compound + NADH + H+ (R10021, EC 1.1.1.327)

Pathways
- Pinene, camphor and geraniol degradation (map00907)
- Microbial metabolism in diverse environments (map01120)

Classification
- Lipids > PR  Prenol lipids > PR01 Isoprenoids > PR0102 C10 isoprenoids (monoterpenes) > PR010212 Bicyclic monoterpenoids

Name of this compound: (+)-Bornane-2,5-dione
KEGG compound C03037
Also called: (1R)-Bornane-2,5-dione; 2,5-Diketocamphane; (1R,4R)-1,7,7-Trimethylbicyclo[2.2.1]heptane-2,5-dione

Cross-references
- PubChem: 5942
- ChEBI: 15392 36775
- LIPIDMAPS: LMPR0102120008 LMPR0102120045
- J-GLOBAL: J100.231G
